MNXR129470: amidase

Reaction: L-Prolinoylhydroxamic acid + NH4(+) = L-prolinamide + hydroxylamine
Not balanced or not checked.
Compounds:
- L-Prolinoylhydroxamic acid (MNXM168171; sabiorkM:24983)
- NH4(+) (MNXM729302; chebi:28938), H4N, charge 1, SMILES [H][N+]([H])([H])[H]
- L-prolinamide (MNXM4913; chebi:58495), C5H11N2O, charge 1, SMILES NC(=O)[C@@H]1CCC[NH2+]1
- hydroxylamine (MNXM730229; chebi:15429), H3NO, charge 0, SMILES [H]ON([H])[H]
EC numbers: 3.5.1.4 (amidase)

The same reaction in each source database:
- SABIO-RK 10136: Hydroxylamine + L-Prolinamide = NH3 + L-Prolinoylhydroxamic acid
